Non-canonical Shh signaling in commissural axon guidance
Sonic Hedgehog—‘Jack-of-All-Trades’ in Neural Circuit Formation. Nikole R. Zuñiga, et al. J Dev Biol. 2017 Mar;5(1):2. PMC5831768, F2

Non-canonical Shh signaling in commissural axon guidance. In vivo and in vitro studies have implicated Shh in commissural axon guidance. Shh is attractive for pre-crossing but repulsive for post-crossing commissural axons. On pre-crossing commissural axons Shh binds to Boc (Brother of Cdo) and Ptc1 (Patched1), thus de-repressing Smo (Smoothened). However, in contrast to canonical signaling (see ), binding of Shh results in the phosphorylation of Src family kinases (SFKs). Shh itself induces expression of Hhip (Hedgehog-interacting protein), its receptor for post-crossing axon navigation, by binding to Glypican1 (Gpc1) and Ptc1. The de-repression of Smo results in transcription of Hhip via the canonical signaling pathway. How Shh binding to Hhip on post-crossing commissural axons mediates repulsion is not yet known. In vitro (lower panel), protein 14-3-3 levels have been linked to the transition from attraction to repulsion. Pre-crossing axons initially express low levels of protein 14-3-3 (left). High levels of 14-3-3 were required for the repulsive response to Shh (right). It is unknown how 14-3-3 is linked to the precise switch from attraction to repulsion. Protein 14-3-3 can reduce the activity of PKA (Protein Kinase A), but no changes in the levels of cAMP were found between pre- and post-crossing axons. Furthermore, it is unknown if (and which) surface receptors could be linked to the function of protein 14-3-3.

Candidate Homo sapiens genes, from OCR of the figure and alias matching: GPC1, SHH, HHIP, SMO, BOC
